Organism: Homo sapiens
Source: CollecTRI2
Regulator class: DNA-binding transcription factor
Content: signed links from curated resources and from text mining of abstracts (ExTRI2); counts in brackets are statements of an increase or a decrease

Activated targets (9):
- RPF1 (ribosome production factor 1 homolog): ExTRI2; PMID 14623245
- NHLH1 (nescient helix-loop-helix 1): ExTRI2, GEREDB (2 up, 0 down); PMID 14623245
- NHLH2 (nescient helix-loop-helix 2): ExTRI2, GEREDB (2 up, 0 down); PMID 14623245
- SOX11 (SRY-box transcription factor 11): ExTRI2; PMID 23649630
- ISL2 (ISL LIM homeobox 2): ExTRI2, GEREDB (2 up, 0 down); PMID 14623245
- SOX4 (SRY-box transcription factor 4): ExTRI2; PMID 23649630
- POU4F2 (POU class 4 homeobox 2): ExTRI2, SIGNOR, GEREDB (7 up, 0 down); PMID 11172005, 17653051, 11156601, 14623245, 23945288, 18460603, 18434421, 25775587 and 2 more
- ISL1 (ISL LIM homeobox 1): ExTRI2, GEREDB (3 up, 0 down); PMID 14623245, 23945288, 18434421, 18460603, 25775587
- GFI1 (growth factor independent 1 transcriptional repressor): ExTRI2, GEREDB (2 up, 0 down); PMID 14623245

Repressed targets (5):
- NEUROD1 (neuronal differentiation 1): ExTRI2, GEREDB (0 up, 3 down); PMID 17092954, 16690048, 15882586, 23293286
- BHLHE22 (basic helix-loop-helix family member e22): ExTRI2, GEREDB; PMID 17092954
- NOTCH1 (notch receptor 1): ExTRI2; PMID 23945288
- NEUROG2 (neurogenin 2): ExTRI2, GEREDB (0 up, 3 down); PMID 16690048, 15882586
- NEUROD4 (neuronal differentiation 4): ExTRI2; PMID 15882586

Targets with no sign in the literature, given a positive sign by the database's default rules (15):
- NRXN3 (neurexin 3): ExTRI2; PMID 23293286
- ATOH1 (atonal bHLH transcription factor 1): ExTRI2; PMID 17900924
- EYA2 (EYA transcriptional coactivator and phosphatase 2): ExTRI2; PMID 24799426
- MUL1 (mitochondrial E3 ubiquitin protein ligase 1): ExTRI2; PMID 30208054
- CDC7 (cell division cycle 7): ExTRI2; PMID 25798827
- DLK1 (delta like non-canonical Notch ligand 1): ExTRI2; PMID 17653051
- DLX2 (distal-less homeobox 2): ExTRI2; PMID 28356311
- HES1 (hes family bHLH transcription factor 1): ExTRI2; PMID 17653051
- GRN (granulin precursor): ExTRI2; PMID 18460603
- EBF3 (EBF transcription factor 3): ExTRI2; PMID 24799426
- BARHL2 (BarH like homeobox 2): ExTRI2; PMID 19339595
- TRIM9 (tripartite motif containing 9): ExTRI2; PMID 30208054
- DLX1 (distal-less homeobox 1): ExTRI2; PMID 28356311
- CARD10 (caspase recruitment domain family member 10): ExTRI2; PMID 25798827
- CDKN1B (cyclin dependent kinase inhibitor 1B): ExTRI2; PMID 16690048

Regulator: ATOH7 (atonal bHLH transcription factor 7)
